BTR double Holliday Junction dissolution complex
Organism: Caenorhabditis elegans
Complex Portal accession: CPX-7361
Also called: Dissolvasome complex; BLOOM-TOP3-RMI1-RMI2 complex; BLM complex; BTR complex

Processes the double Holliday Junction, a DNA intermediate formed during homologous recombination, by convergent DNA branch migration of the two Holliday junctions in the structure and DNA strand decatenation, to yield non-crossover recombinants. Unwinds D-loops to promote the formation of non-crossover recombinants through the synthesis-dependent strand annealing pathway. Involved in homologous recombination during meiotic double strand break repair in the germline. Plays a role in double strand break repair by positively regulating the accumulation of rad-51 at double strand breaks. Positively regulates chiasma formation and DNA crossover designation, formation and positioning on chromosome arms (away from the chromosome center) during meiotic homologous recombination.

Properties: Rmif-2 stabilizes and positively regulates the localization of the complex components rmh-1, him-6 and top-3 at nuclear foci during meiotic recombination. Rmh-1 stabilizes and positively regulates the localization of the complex component him-6 at DNA crossover sites on nuclear foci during meiotic recombination. Rmif-2 and rmh-1 are required for mutual stability and localization at nuclear foci. Rmh-1 and him-6 are required for mutual stability and localization at nuclear foci.

Gene Ontology: chiasma assembly (GO:0051026); resolution of recombination intermediates (GO:0071139); double-strand break repair via homologous recombination (GO:0000724); nucleus (GO:0005634); RecQ family helicase-topoisomerase III complex (GO:0031422); four-way junction helicase activity (GO:0009378); four-way junction DNA binding (GO:0000400)

Components:
magnesium(2+) (CHEBI:18420)
zinc(2+) (CHEBI:29105)
him-6 (RecQ-like DNA helicase blm-1, UniProt O18017)
top-3A (DNA topoisomerase 3, UniProt O61660)
rmh-1 (RecQ-mediated genome instability protein 1 homolog, UniProt P91399)
rmif-2 (RecQ-mediated genome instability protein 2 homolog, UniProt Q8MXU4)

EC: 3.6.4.12
Rhea reactions: RHEA:13065
Evidence: biological system reconstruction evidence based on inference from background scientific knowledge used in manual assertion (ECO:0005547)
References: PMID 27011106, PMID 34252074